MNXR145340: 6-phosphofructokinase

Reaction: beta-D-fructose 1-phosphate + H(+) + ADP = keto-D-fructose + ATP
Mass and charge balanced.
EC numbers: 2.7.1.11 (6-phosphofructokinase); 2.7.1.3 (ketohexokinase)

The same reaction in each source database:
- SABIO-RK 576: ATP + D-Fructose = ADP + D-Fructose 1-phosphate
